Yeast TPM1 and TPM2 are tropomyosins
Organism: Saccharomyces cerevisiae S288C
Type: Gene Ontology causal activity model

Activities:
1. actin lateral binding, enabled by TPM2 [direct assay: PMID 11457840]
   occurs in: actin filament [PMID 7844152]
   part of: cellular bud site selection [PMID 7844152]; negative regulation of actin filament binding (input TPM1) [PMID 7844152]

2. actin lateral binding, enabled by TPM1 [direct assay: PMID 11457840]
   occurs in: actin filament [PMID 7844152]
   part of: actin filament organization [PMID 7844152]

Gene products: TPM1, TPM2